SynGO synapse annotation of Eif2s1
Organism: Mus musculus
Type: Gene Ontology causal activity model
Rationale: The supplemental table S1 contains proteins identified in the PSD preparation (Synaptic junctional protein preparation). For proteins coming from datasets derived from PSD (detergent-resistant synaptic junctions) preparations without defined selection / enrichment of the pre- or postsynaptic compartment we cannot assign these proteins to excitatory and/or inhibitory nor to the presynapse or / and postsynapse without further information.. Experimental description: Briefly adult mouse brains (2-16 months, 20 animals, 10 g wet weight) were homogenized ... p. 915

Annotated activities:
1. activity of Eif2s1 [cell fractionation, mass spectrometry: PMID 16452087]
   occurs in: synapse (part of brain) [PMID 16452087]

Gene products: Eif2s1